Candidate Homo sapiens genes, from OCR of the figure and alias matching: ADH1A, ADH1B, ADH1C, ALDH2, ADHFE1, ADH4, ADH7, CYP2E1, ADH6, ADH5

Caption: Major and minor ethanol-oxidizing pathways in the liver. Ethanol (i.e., ethyl alcohol) is oxidized principally in hepatocytes of the liver. (Middle panel) Alcohol dehydrogenase (ADH), a major enzyme in the cytosol, and aldehyde dehydrogenase 2 (ALDH2), which is located in the mitochondria, catalyze sequential oxidations that convert ethanol to acetate, producing two mole equivalents of reduced nicotinamide adenine dinucleotide (NADH). (Right panel) Cytochrome P450 2E1 (CYP2E1) is a major inducible oxidoreductase in the endoplasmic reticulum that oxidizes ethanol, in the presence of molecular oxygen (O2), to acetaldehyde and converts reduced NAD phosphate (NADPH) to its oxidized form, generating water. (Left panel) Peroxisomal catalase is a minor hepatic pathway of ethanol oxidation that uses hydrogen peroxide (H2O2) to oxidize ethanol to acetaldehyde and water.SOURCE: Figure adapted from .
Paper: Alcoholic Liver Disease: Pathogenesis and Current Management. Natalia A. Osna, et al. Alcohol Res. 2017;38(2):147-161. PMC5513682, Figure 1
Pathway figure: Major and minor ethanol-oxidizing pathways in the liver
